probable enoyl-CoA hydratase/isomerase (PA2841)

Organism: Pseudomonas aeruginosa PAO1
Location: Cytoplasmic
General function: metabolic process
Specific function: catalytic activity

Reactions:
D-3-HYDROXYACYL-COA => Cis-2-enoyl-CoAs + Water
L-3-HYDROXYACYL-COA => TRANS-D2-ENOYL-COA + Water
Long-Chain-3S-Hydroxyacyl-CoAs => Long-Chain-Trans-23-Dehydroacyl-CoA + Water

Gene Ontology:
Function: catalytic activity
Process: metabolic process